Category: ESCRT-III associated factors
Organism: Homo sapiens
Source: HGNC, mainclass

Members (5):
- CHMP1A, CHMP1B, CHMP5, CHMP7, IST1